9beta-mitosane core (cpd47878) in ModelSEED biochemistry

formula C13H16N2O5, charge 0, mass 280.28; SMILES [NH3+][C@H]1CN2c3cc(C(=O)[O-])cc(O)c3[C@@H](CO)C2[C@@H]1O; InChIKey NGLOHHUMABKRDH-JDTWIBPHSA-N

MetaCyc CPD-21966

Formed in:
- H2O + (4S,6S,7R,8S)-7,10-dihydroxy-8-(hydroxymethyl)-2,5-diazatricyclo[7.4.0.04,6]trideca-1(9),10,12-triene-12-carboxy-[acp] <=> ACP + 9beta-mitosane core (rxn58221)
Consumed in:
- Carbamoylphosphate + 9beta-mitosane core => Phosphate + carbamoylated 9beta-mitosane core (rxn58949)